# hsa-miR-6835-3p

Organism: Homo sapiens
Source: miRTarBase
Content: experimentally tested microRNA to target interactions; genes are those of the organism named

Weak evidence from HITS-CLIP, PMID 19536157 (9):
SLC4A2, JPH1, HOXB8, KLHL42, CELF1, FSTL3, NUDT3, FAM3D, NEUROD1

Weak evidence from HITS-CLIP, PMID 23313552 (7):
- CTNNBIP1 (catenin beta interacting protein 1)
- HYCC2 (hyccin PI4KA lipid kinase complex subunit 2)
- KIAA0930 (KIAA0930)
- PTGFRN (prostaglandin F2 receptor inhibitor)
- SEC31A (SEC31 homolog A, COPII component)
- SSR2 (signal sequence receptor subunit 2)
- ZBTB44 (zinc finger and BTB domain containing 44)

Weak evidence from HITS-CLIP, PMID 23824327 (13):
PTBP3 ACAP2 NOL10 SWSAP1 POT1 HOXD4 ROBO1 SLC1A1 CREB1 SOS2 COX7A2L RTP4 CRLS1

Weak evidence from HITS-CLIP, PMID 27418678 (2):
MAP3K13, ACTC1

Weak evidence from PAR-CLIP, PMID 20371350 (17):
LCLAT1, SP1, LYSMD3, CCDC80, DCAF8, EFNA3, FOXC1, SRSF6, BCL2L12, KLHL11, FEM1C, RASEF, NFYA, KIAA0408, NAMPT, GLO1, LZIC

Weak evidence from PAR-CLIP, PMID 21572407 (17):
- DCUN1D1 (defective in cullin neddylation 1 domain containing 1)
- EPM2AIP1 (EPM2A interacting protein 1)
- FNDC3B (fibronectin type III domain containing 3B)
- FRS2 (fibroblast growth factor receptor substrate 2)
- GABPA (GA binding protein transcription factor subunit alpha)
- KLF6 (KLF transcription factor 6)
- MAZ (MYC associated zinc finger protein)
- MKX (mohawk homeobox)
- MMS22L (MMS22 like, DNA repair protein)
- PAG1 (phosphoprotein membrane anchor with glycosphingolipid microdomains 1)
- PGK1 (phosphoglycerate kinase 1)
- SLC16A14 (solute carrier family 16 member 14)
- TBX18 (T-box transcription factor 18)
- UBE2Z (ubiquitin conjugating enzyme E2 Z)
- UCK2 (uridine-cytidine kinase 2)
- YTHDF1 (YTH N6-methyladenosine RNA binding protein F1)
- ZXDA (zinc finger X-linked duplicated A)

Weak evidence from PAR-CLIP, PMID 22012620 (21):
ARB2A CIT COLEC10 CXCL11 FOXP2 HECW1 IRF2BP2 KIFC1 MBNL3 MED28 MGARP NAV2 NHLRC2 NXT2 PARM1 PHLPP1 SDR16C5 SLC7A11 SYNPO TNFRSF10B USP44

Weak evidence from PAR-CLIP, PMID 22100165 (1):
- PAIP1 (poly(A) binding protein interacting protein 1)

Weak evidence from PAR-CLIP, PMID 22291592 (2):
FKBP1A, ZC3H6

Weak evidence from PAR-CLIP, PMID 23446348 (14):
- SLC2A8 (solute carrier family 2 member 8)
- TTC9 (tetratricopeptide repeat domain 9)
- EIF4E (eukaryotic translation initiation factor 4E)
- KLHL15 (kelch like family member 15)
- HNRNPU (heterogeneous nuclear ribonucleoprotein U)
- PDPK1 (3-phosphoinositide dependent protein kinase 1)
- TPD52 (tumor protein D52)
- ELOVL5 (ELOVL fatty acid elongase 5)
- SLC25A32 (solute carrier family 25 member 32)
- CREBL2 (cAMP responsive element binding protein like 2)
- PAGR1 (PAXIP1 associated glutamate rich protein 1)
- GPR180 (G protein-coupled receptor 180)
- SFTPB (surfactant protein B)
- SUGT1 (SGT1 assembly cochaperone of MIS12 kinetochore complex)

Weak evidence from PAR-CLIP, PMID 23592263 (23):
ABCE1, ARF1, ATXN7L3, ATXN7L3B, CCNA2, CSNK1A1, F3, INTU, LMNB2, METTL21A, MIDEAS, OSBP, PDE4D, PLEC, RBM28, REST, SLITRK4, TDG, URM1, USP22, XPOT, ZNF460, ZNF800

Weak evidence from PAR-CLIP, PMID 23708386 (1):
- TRIM24 (tripartite motif containing 24)

Weak evidence from PAR-CLIP, PMID 24398324 (5):
FRK, GCC2, CAPZA1, SMG1, COXFA4P1

Weak evidence from PAR-CLIP, PMID 26701625 (1):
CBX6

Weak evidence from PAR-CLIP, PMID 27292025 (5):
GMPPB, LUC7L3, SLC38A9, FOXA1, ZNF217
